A compound

Properties
  Formula: C20H32O4
  Exact mass: 336.2301
  Mol weight: 336.46

Classification
  Compounds with biological roles > Lipids > Eicosanoids > Prostaglandins
  Lipids > FA  Fatty acyls > FA03 Eicosanoids > FA0301 Prostaglandins

The compound described above: Prostaglandin B1
KEGG compound C00959
Also called: PGB1

Cross-references
  CAS: 13345-51-2
  PubChem: 4210
  LIPIDMAPS: LMFA03010131
  NIKKAJI: J16.061J
